Organism: Mycoplasmoides pneumoniae (strain ATCC 29342 / M129 / Subtype 1) (Mycoplasma pneumoniae)

Sub-pathway: FMN from riboflavin (ATP route)
Step 1 of 1: Bifunctional riboflavin kinase/FMN adenylyltransferase, gene ribF (MPN_158), UniProt P75587, EC 2.7.1.26, 2.7.7.2
  riboflavin + ATP = FMN + ADP + H(+) [RHEA:14357]
  FMN + ATP + H(+) = FAD + diphosphate [RHEA:17237]
  Function: Catalyzes the phosphorylation of riboflavin to FMN followed by the adenylation of FMN to FAD.
  Evidence for the pathway: by similarity

Pathway: FMN biosynthesis (cofactor biosynthesis) in Mycoplasmoides pneumoniae (strain ATCC 29342 / M129 / Subtype 1) (Mycoplasma pneumoniae).
